Pathway figure: Simplified model of the molecular mechanism of MsTMT involved in plant water use efficiency and drought (DR) response
Paper: Over-expression of a γ-tocopherol methyltransferase gene in vitamin E pathway confers PEG-simulated drought tolerance in alfalfa. Jiangtao Ma, et al. BMC Plant Biol. 2020;20:226. PMC7238615, F9

Caption: Simplified model of the molecular mechanism of MsTMT involved in plant water use efficiency and drought (DR) response. Overexpression of MsTMT in alfalfa represses the transcriptional level of SPCH, which plays a critical role in the initial asymmetric cell division of stomatal development from meristemoid mother cell (MMC) to stomatal-lineage ground cells (SLGCs). This repression causes more MMCs to differentiate into pavement cells resulting in reduced stomatal density that contributes to reduced transpiration rate and further to increased WUE, which probably in turn improves alfalfa drought tolerance. MsTMT also modulates photosynthesis by biochemical processes including light harvesting, non-photochemical quenching (NPQ), Rubisco carboxylation and electron transport capacity. However, the overlapping effect of these factors have limited effect on photosynthetic capacity. MsTMT may response to drought stress involved in ABA-dependent and -independent pathways by regulating MYB, bZIP, WRKY, and RD22 and NAC and DREB1B genes, respectively. The increase in MsTMT gene expression was accompanied by elevated expression of glutathione S-transferase (GST), laccase and gibberellic acid-stimulated Arabidopsis (GASA) genes that play an important role in protection against oxidative stress
